# RAD51 (RAD51 recombinase)

Organism: Homo sapiens
Source: PhosphoSitePlus regulatory sites

Modified sites with a known effect (10):
- T13 phosphorylation: QLEANADtSVEEESF | function: molecular association, regulation; intracellular localization | process: DNA repair, induced | protein binding: NBS1 (induced); BRCA2 (induced) | note: involved in DNA damage recognition and homologous recombination (HR) repair | PMID 22325354; 24835992
- S14 phosphorylation: LEANADTsVEEESFG | function: activity, induced; molecular association, regulation; intracellular localization; phosphorylation | process: cell cycle regulation; DNA repair, induced | protein binding: BRCA2 (induced) | other binding: DNA (induced) | PMID 22325354; 24835992; 34197606
- Y54 phosphorylation: HTVEAVAyAPKKELI | domain HHH_5 | function: protein degradation; molecular association, regulation; enzymatic activity, induced | process: DNA repair, inhibited | other binding: DNA (disrupted) | PMID 38084915
- K57 sumoylation: EAVAYAPkKELINIK | function: molecular association, regulation | process: DNA repair, induced | protein binding: BRCA2 (induced) | note: RAD51 SUMOylation is required for HR-mediated DSB repair, GFP-TOPORS-WT restored the interaction between RAD51 and BRCA2, but the T515A mutant restored to a lesser degree | PMID 35061896
- S67 phosphorylation: LINIKGIsEAKADKI | function: molecular association, regulation | other binding: DNA (induced) | PMID 38509361
- K70 sumoylation: IKGISEAkADKILAE | function: molecular association, regulation | process: DNA repair, induced | protein binding: BRCA2 (induced) | note: RAD51 SUMOylation is required for HR-mediated DSB repair, GFP-TOPORS-WT restored the interaction between RAD51 and BRCA2, but the T515A mutant restored to a lesser degree | PMID 35061896
- K156 acetylation: DRGGGEGkAMYIDTE | domain Rad51 | process: DNA repair, inhibited | PMID 28869605
- T309 phosphorylation: LRKGRGEtRICKIYD | domain Rad51 | function: activity, induced | process: cell cycle regulation; DNA repair, induced; carcinogenesis, altered; DNA repair, altered | PMID 15665856; 34197606; 36692427
- Y315 phosphorylation: ETRICKIyDSPCLPE | domain Rad51 | function: activity, induced; protein degradation; molecular association, regulation; enzymatic activity, induced | process: cell cycle regulation; DNA repair, induced; apoptosis, altered; cell growth, induced; DNA repair, inhibited | protein binding: RAD51 (disrupted) | other binding: DNA (disrupted) | PMID 11684015; 15330855; 37992230; 38084915
- K338 acetylation: ADGVGDAkD______ | process: DNA repair, inhibited | PMID 28869605

Protein type: DNA repair, damage; Mitochondrial
UniProt: Q06609
